MNXR193217: reaction in the MetaNetX namespace

Reaction: CoxE-[CoxF-Cu+] + an electron-transfer quinone = CoxE-[CoxF-Cu2+] + an electron-transfer quinol
Not balanced or not checked.

The same reaction in each source database:
- MetaCyc RXN-21555: an electron-transfer quinol + CoxE-[CoxF-Cu2+] => an electron-transfer quinone + CoxE-[CoxF-Cu+]
